USP24
Type: protein
Organism: Homo sapiens
Identifier: Q9UPU5
Protein name: Ubiquitin carboxyl-terminal hydrolase 24

Curated causal relations that act on it:
- ATM (Serine-protein kinase ATM) up-regulates the activity of USP24 by phosphorylation.
  Evidence (PMID 25578727; Homo sapiens): Taken together, these data suggest that the ATM kinase mediated phosphorylation of USP24 is involved in USP24 stabilization/up regulation following UV irradiation. Taken together, these data suggest that the ATM kinase-mediated phosphorylation of USP24 is involved in USP24 stabilization/up-regulation following UV irradiation.
- CDK1 (Cyclin-dependent kinase 1) destabilizes USP24 by phosphorylation at Ser1616 (NSHSPAGsAAISQQD), Ser2047 (QRVSDQNsPVLPKKS), Ser2604 (HLQQGSEsPMMIGEL).
  Evidence (PMID 27991932; Homo sapiens, A-549 cell): Epidermal growth factor (EGF) treatment, and the KrasG12D and EGFRL858R mutations decrease USP24 protein stability via EGF- or CDK1-mediated phosphorylation at Ser1616, Ser2047 and Ser2604.
- CyclinB/CDK1 (complex: CDK1, CCNB1) destabilizes USP24 by phosphorylation at Ser1616 (NSHSPAGsAAISQQD), Ser2047 (QRVSDQNsPVLPKKS), Ser2604 (HLQQGSEsPMMIGEL).
  Evidence (PMID 27991932; Homo sapiens, A-549 cell): Epidermal growth factor (EGF) treatment, and the KrasG12D and EGFRL858R mutations decrease USP24 protein stability via EGF- or CDK1-mediated phosphorylation at Ser1616, Ser2047 and Ser2604.